Pathway figure: When pathways collide: collaboration and connivance among signaling proteins in development
Paper: When pathways collide: collaboration and connivance among signaling proteins in development. Helen McNeill, et al. Nat Rev Mol Cell Biol. ;11(6):404-413. PMC4489880, F3

Caption: The large cadherin Dachsous (Ds) acts as an inhibitory ligand for the large cadherin Fat. Fat functions to regulate planar cell polarity (PCP) signaling by recruiting the transcriptional co-repressor Atrophin (Atro). Atrophin represses the transcription of the PCP gene four-jointed. It is unclear at present the identity of the transcription factor Atro binds to regulate four-jointed transcription. Fat also regulates growth via control of the Hippo kinase (Hpo) pathway. Current models suggest that Fat regulates Hpo activity either through the FERM domain protein Expanded or the small myosin-like protein Dachs. Dachs has been shown to regulate the stability of Wts Wts phosphorylates Yki, leading to its export from the nucleus. In the absence of Fat or the other Hpo components, Yki promotes the transcription of Cyclin E, the micro RNA bantam and the anti-apoptotic gene Diap1. Sav and Mats are adaptor proteins essential for Hpo and Wts activity. Merlin (Mer) is another FERM domain protein that functions in parallel to Expanded in controlling activity of the Hippo pathway.
